Pathway figure: From Natural Sources to Synthetic Derivatives: The Allyl Motif as a Powerful Tool for Fragment-Based Design in Cancer Treatment
Paper: From Natural Sources to Synthetic Derivatives: The Allyl Motif as a Powerful Tool for Fragment-Based Design in Cancer Treatment. Nora Astrain-Redin, et al. J Med Chem. 2023 Mar 23;66(6):3703-3731. PMC10041541, F13
Automatic matches of the figure's words to Mus musculus gene names (unchecked): ci, Br, oh, gs, Gs

Caption: Detoxification pathway via glutathione conjugation with acrolein for certain allyl compounds. Modified from Athersuch et al.
